Reaction: 1-14:0-2-lysophosphatidylcholine (MNXM1091648) + (9Z)-hexadecenoate (MNXM1107900) = Phosphatidylcholine(14:0/16:1(9Z)) (MNXM1093704) + H2O (WATER)
Not balanced or not checked.
Compounds:
- 1-14:0-2-lysophosphatidylcholine (MNXM1091648; biggM:1agpc140)
- (9Z)-hexadecenoate (MNXM1107900; chebi:32372), C16H29O2, charge -1, SMILES CCCCCC/C=C\CCCCCCCC(=O)[O-]
- Phosphatidylcholine(14:0/16:1(9Z)) (MNXM1093704; biggM:pc1401619Z)
- H2O (WATER; mnx:WATER), H2O, charge 0, SMILES [H]O[H]

The same reaction in each source database:
- BiGG: H+ + Hexadecenoate (n-C16:1) + 1-14:0-2-lysophosphatidylcholine = H2O H2O + Phosphatidylcholine(14:0/16:1(9Z))

Names: Phospholipase A2 (14:0/16:1(9Z)) (phosphatidylcholine)

Source identifiers: BiGG PLA2PC_MYRS_HDE_c
MetaNetX MNXR160901
